RAS guanyl-releasing protein 1 (RASGRP1, UniProt O95267)

Organism: Homo sapiens

Function
Functions as a diacylglycerol (DAG)-regulated nucleotide exchange factor specifically activating Ras through the exchange of bound GDP for GTP. Activates the Erk/MAP kinase cascade. Couples T-lymphocytes and B-lymphocytes antigen receptors to the activation of Ras. Hence, regulates T-cells and B-cells development, homeostasis and differentiation. Functions also in FcERI-evoked degranulation and cytokine secretion by mast cells, regulating allergic responses. May also function in other cell types differentiation

Regulation
Son of sevenless homolog 1 activates (+) RAS guanyl-releasing protein 1
RAS guanyl-releasing protein 1 activates (+) GTPase HRas